The Phosphotransferase System Enzyme I (EI) Family (TC 8.A.7)

Transporter Classification Database family. Class 8: Accessory Factors Involved in Transport; subclass 8.A: Auxiliary transport proteins.

Enzymes I (EC# 2.A.7.9.3) of the phosphotransferase system (PTS) serve as energy coupling proteins for PTS porters. Phosphoenolpyruvate (PEP) is the energy source and phosphoryl donor. PEP phosphorylates a histidyl residue in EI; this is then passed to a histidyl residue in a heat stable phopho-carrier protein called HPr, and the phosphoryl group is then transferred to a histidyl residue in the IIA domain/protein of a PTS porter (TC #4.A.1-4.A.7) (Brackenbury and Isom, 2011). Enzymes I are homologous to PEP synthases (EC# 2.7.9.2) and pyruvate:orthophosphate dikinases (EC 2.7.9.1). Five Enzyme I paralogues are encoded within the genome of E. coli. The functions of several of these proteins are not known, but they probably function in PTS-related transport, phosophorylation or regulatory capacities.